ModelSEED biochemistry: reactions without an EC number (Secondary Database) (part 13 of 15)

2686 reactions.

rxn13890 | phenazine-1-carboxamide synthetase | H2O + ATP + L-Glutamine + phenazine-1-carboxylic acid <=> PPi + AMP + L-Glutamate + H+ + phenazine-1-carboxamide
rxn13891 | pyruvate oxidase | H2O + Pyruvate + Q <=> CO2 + Acetate + Ubiquinol-8 | not balanced as written (MI:C:30/H:48)
rxn13893 | protoporphyrinogen oxidase anaerobic | ProtoporphyrinogenIX <=> 6 H+ + Protoporphyrin | not balanced as written (CI:6)
rxn13894 | phosphatidylserine decarboxylase | 0.02 ps_BS <=> CO2 + 0.02 Phosphatidylethanolamine | not balanced as written (MI:C:0.980/H:0.020/O:1.960|CI:0.020)
rxn13895 | Proline dehydrogenase | L-Glutamate5-semialdehyde + FADH2 => H2O + FAD + L-Proline
rxn13896 | pyocyanin synthesis | NADH + O2 + 5-methylphenazine-1-carboxylic acid betaine <=> H2O + NAD + CO2 + Pyocyanine | not balanced as written (CI:1)
rxn13897 | quinoprotein glucose dehydrogenase | D-Glucose + Q <=> Gluconolactone + Ubiquinol-8 | not balanced as written (MI:C:30/H:48)
rxn13898 | quinone oxidoreductase | NADPH + Q <=> NADP + semiquinone-8 | not balanced as written (MI:C:30/H:48|CI:1)
rxn13899 | Rha-(a1,3)-GlcNac-pyrophosphorylundecaprenol synthesis | 2 H+ + Undecaprenyl diphospho N-acetyl-glucosamine + GDP-D-rhamnose <=> UMP + Rha-(alpha1,3)-N-acetylglucosamine pyrophosphorylundecaprenol
rxn13900 | Rha-(a1,3)-Rha-(a1,3)-Rha-(a1,3)-GlcNac-pyrophosphorylundecaprenol synthesis | 4 H+ + 2 GDP-D-rhamnose + Rha-(alpha1,3)-N-acetylglucosamine pyrophosphorylundecaprenol <=> 2 GMP + Rha-(a1,3)-Rha-(a1,3)-Rha-(a1,3)-N-acetylglucosamine pyrophosphorylundecaprenol | not balanced as written (CI:-4)
rxn13901 | A-band O-antigen synthesis | 2 H+ + GDP-D-rhamnose + Rha-(a1,3)-Rha-(a1,3)-Rha-(a1,3)-N-acetylglucosamine pyrophosphorylundecaprenol <=> GMP + Rha-(a1,2)-Rha-(a1,3)-Rha-(a1,3)-Rha-(a1,3)-N-acetylglucosamine pyrophosphorylundecaprenol | not balanced as written (CI:-2)
rxn13902 | rhamnosyltransferase chain A | CoA + (R)-3-Hydroxydecanoyl-[acyl-carrier protein] <=> (S)-Hydroxydecanoyl-CoA + ACP
rxn13903 | rhamnosyltransferase chain B | H+ + dTDP-4-oxo-L-rhamnose + 3-hydroxydecanoyl-3-hydroxydecanoate <=> dTDP + L-rhamnosyl-3-hydroxydecanoyl-3-hydroxydecanoate | not balanced as written (CI:-2)
rxn13904 | rhamnosyltransferase 2 | H+ + dTDP-4-oxo-L-rhamnose + L-rhamnosyl-3-hydroxydecanoyl-3-hydroxydecanoate <=> dTDP + L-rhamnosyl-Lrhamnosyl-3-hydroxydecanoyl-3-hydroxydecanoate | not balanced as written (CI:-2)
rxn13905 | 3,4 Dihydroxy-2-butanone-4-phosphate synthase | ribose-5-phosphate => Formate + H+ + 3-4-dihydroxy-2-butanone4-phosphate | dG'0 -18.3 +/- 0.6 kcal/mol (eQuilibrator)
rxn13906 | Spermidine dehydrogenase | 4-Aminobutanal + 1,3-Propanediamine + FADH2 => H2O + FAD + Spermidine
rxn13907 | succinate dehyrdogenase | FADH2 + Q <=> FAD + Ubiquinol-8 | not balanced as written (MI:C:30/H:48)
rxn13908 | 2,4-dienoyl-CoA reductase (C10) | NADPH + H+ + trans,trans-2,3,4,5-Tetradehydroacyl-CoA <=> NADP + Trans-2,3-didehydroacyl-CoA (C10) | not balanced as written (MI:C:5/H:11/R:-1|CI:4)
rxn13909 | 2,4-dienoyl-CoA reductase (C8) | NADPH + H+ + trans,trans-2,3,4,5-tetradehydroacyl-CoA (C8) <=> NADP + Trans-2,3-didehydroacyl-CoA (C8)
rxn13910 | UDP-N-acetyl fucosamine synthase | NADPH + H+ + UDP-N-acetyl-D-galactosamine <=> H2O + NADP + UDP-N-acetyl fucosamine | not balanced as written (CI:2)
rxn13911 | UDP-N-acetyl-mannosamine-3-N dehydrogenase | UDP-N-acetyl-D-mannosamine-3-N <=> H+ + UDP-N-acetyl-D-mannosamine (2NAc3N) acid | not balanced as written (CI:1)
rxn13912 | UDP-N-acetyl-mannosamine aminase | NH3 + UDP-N-acetyl-D-mannosamine <=> H+ + UDP-N-acetyl-D-mannosamine-3-N | not balanced as written (CI:2)
rxn13913 | UDP-N-acetyl-mannosamine (2NAc3N) acid acetylase | Acetyl-ACP + UDP-N-acetyl-D-mannosamine (2NAc3N) acid <=> ACP + UDP-N-acetyl-D-manosamine (2NAc3NAc) acid
rxn13915 | 2-keto-4-methylthiobutyrate transamination | L-Phenylalanine + 4-methylthio 2-oxobutyrate <=> L-Methionine + 2-oxo-3-p-tolylpropanate | BiGG UNK4; not balanced as written (CI:1)
rxn13916 | 2-keto-4-methylthiobutyrate transamination | L-Tyrosine + 4-methylthio 2-oxobutyrate <=> L-Methionine + 3-(4-hydroxyphenyl)-2-oxopropanoate | not balanced as written (CI:1)
rxn13917 | 2-keto-4-methylthiobutyrate transamination | L-Glutamine + 4-methylthio 2-oxobutyrate <=> L-Methionine + 4-carbamoyl-2-oxobutanate | not balanced as written (CI:1)
rxn13921 | delta-aminovalerate synthesis | 2 H2O + Piperideine <=> H+ + delta-aminovalerate
rxn13922 | Man(2NAc3NAc)A-(beta1,3)-Fuc2NAc-PP-undecap synthesis | UDP-N-acetyl-D-mannosamine (2NAc(CH3C=NH)) acid + Fuc2NAc-PP-Undecaprenyl <=> UMP + Man(2NAc3NAc)A-(beta1,3)-Fuc2NAc-PP-Undecaprenyl | not balanced as written (CI:-2)
rxn13923 | Man(2NAc3N)(3,-CH3C=NH)A-(beta1,4)-Man(2NAc3NAc)A-(beta1,3)-Fuc2NAc-PP-undecap synthesis | UDP-N-acetyl-D-manosamine (2NAc3NAc) acid + Man(2NAc3NAc)A-(beta1,3)-Fuc2NAc-PP-Undecaprenyl <=> UMP + Man(2NAc3N)(3,-CH3C=NH)A-(beta1,4)-Man(2NAc3NAc)A-(beta1,3)-Fuc2NAc-PP-Undecaprenyl | not balanced as written (CI:-2)
rxn13925 | probable FAD-dependent monooxygenase | O2 + FADH2 + 2-heptyl-4-quinolone <=> H2O + FAD + 2-heptyl-3-hydroxy-4-quinolone
rxn13926 | UDP-N-acetyl-mannosamine (2NAc3N) acid (CH3C=NH) addase | UDP-N-acetyl-D-mannosamine (2NAc3N) acid <=> UDP-N-acetyl-D-mannosamine (2NAc(CH3C=NH)) acid
rxn13929 | Cardiolipin Synthase (E.coli) | 0.04 Phospatidylglycerol (Ecoli) <=> Glycerol + 0.02 Cardiolipin (Ecoli) | not balanced as written (MI:C:2.940/H:7.840/O:2.940)
rxn13938 | Cardiolipin Synthase (E.coli) | 0.04 Phospatidylglycerol (Ecoli) <=> Glycerol + 0.02 Cardiolipin (Ecoli) | not balanced as written (MI:C:2.940/H:7.840/O:2.940); obsolete duplicate of rxn13929
rxn14304 | S-Adenosyl-L-methionine:(S)-norlaudanosoline6-O-methyltransferase | S-Adenosyl-L-methionine + (S)-Norlaudanosoline <=> S-Adenosyl-homocysteine + 2 H+ + (S)-3'-Hydroxycoclaurine
rxn14314 | dTDP-4-oxo-2,6-dideoxy-D-glucose 5-epimerase | dTDP-4-oxo-2,6-dideoxy-D-glucose <=> dTDP-4-oxo-2,6-dideoxy-L-glucose
rxn14428 | Nitrite reductase cytochrome-c type | H2O + NO + Cytochrome-C-red <=> H+ + Nitrite + Cytochrome-C-ox | not balanced as written (CI:3)
rxn14430 | NADP and NADPH exchange | NADPH => NADP + H+ | dG'0 -14.4 +/- 1.5 kcal/mol (dGPredictor); BiGG FNADPH; also called Model-specific reaction, used to affect NADPH levels by converting NADP+ to NADPH; not balanced as written (CI:-2); obsolete duplicate of rxn12951
rxn27672 | ACETYLSYNCLTH-RXN.d | CoA + CO + Methylated-corrinoid-Fe-S-Proteins <=> Acetyl-CoA + Co-E-Clth | not balanced as written (CPDFORMERROR)
rxn27673 | ACETYLSYNCLTH-RXN.m | CoA + CO + Methylated-corrinoid-Fe-S-Proteins <=> Acetyl-CoA + Co-E-Clth | not balanced as written (CPDFORMERROR); obsolete duplicate of rxn27672
rxn27705 | ALTARCA-RXN.c | ARCA-MONOMER + PHOSPHO-ARCB717 <=> ARCB-MONOMER + PHOSPHO-ARCA | not balanced as written (CPDFORMERROR)
rxn27711 | ARCA-RXN.c | ARCA-MONOMER + PHOSPHO-ARCB-HIS <=> ARCB-MONOMER + PHOSPHO-ARCA | not balanced as written (CPDFORMERROR)
rxn27712 | ARCB-RXN.c | ATP + ARCB-MONOMER <=> ADP + PHOSPHO-ARCB-HIS | not balanced as written (CPDFORMERROR)
rxn27713 | ARCB717-RXN.c | PHOSPHO-ARCB-ASP <=> PHOSPHO-ARCB717 | not balanced as written (CPDFORMERROR)
rxn27714 | ARCBTRANS-RXN.c | PHOSPHO-ARCB-HIS <=> PHOSPHO-ARCB-ASP | not balanced as written (CPDFORMERROR)
rxn27726 | ATOC-RXN.c | ATOC-MONOMER + PHOSPHO-ATOS <=> ATOS-MONOMER + PHOSPHO-ATOC | not balanced as written (CPDFORMERROR)
rxn27729 | BAER-RXN.c | BAER-MONOMER + PHOSPHO-BAES <=> BAES-MONOMER + PHOSPHO-BAER | not balanced as written (CPDFORMERROR)
rxn27730 | BAES-RXN.c | ATP + BAES-MONOMER <=> ADP + PHOSPHO-BAES | not balanced as written (CPDFORMERROR)
rxn27731 | BARA-RXN.c | ATP + BARA-MONOMER <=> ADP + MONOMER0-4210 | not balanced as written (CPDFORMERROR)
rxn27732 | BAROMP-RXN.c | OMPR-MONOMER + PHOSPHO-BARA-HIS <=> BARA-MONOMER + PHOSPHO-OMPR | not balanced as written (CPDFORMERROR)
rxn27733 | BASR-RXN.c | BASR-MONOMER + PHOSPHO-BASS <=> BASS-MONOMER + PHOSPHO-BASR | not balanced as written (CPDFORMERROR)
rxn27734 | BASS-RXN.c | ATP + BASS-MONOMER <=> ADP + PHOSPHO-BASS | not balanced as written (CPDFORMERROR)
rxn27754 | CHEBDEP-RXN.c | PHOSPHO-CHEB <=> Phosphate + CHEB-MONOMER | not balanced as written (CPDFORMERROR)
rxn27763 | CHEYDEPHOS-RXN.c | H2O + PHOSPHO-CHEY <=> Phosphate + CHEY-MONOMER | not balanced as written (CPDFORMERROR)
rxn27767 | CPXA-RXN.c | ATP + CPXA-MONOMER <=> ADP + PHOSPHO-CPXA | not balanced as written (CPDFORMERROR)
rxn27768 | CPXR-RXN.c | CPXR-MONOMER + PHOSPHO-CPXA <=> CPLX0-7748 + CPXA-MONOMER | not balanced as written (CPDFORMERROR)
rxn27769 | CREB-RXN.c | CREB-MONOMER + PHOSPHO-CREC <=> CREC-MONOMER + PHOSPHO-CREB | not balanced as written (CPDFORMERROR)
rxn27770 | CREC-RXN.c | ATP + CREC-MONOMER <=> ADP + PHOSPHO-CREC | not balanced as written (CPDFORMERROR)
rxn27782 | DCUS-RXN.c | ATP + DCUS-MONOMER <=> ADP + PHOSPHO-DCUS-MONOMER | not balanced as written (CPDFORMERROR)
rxn27830 | DMK-FE-RXN.c | FeS-Proteins-Reduced + Ox-Demethylmenaquinone-Oxidoreductases <=> FeS-Proteins + Red-Demethylmenaquinol-Oxidoreductases | not balanced as written (CPDFORMERROR)
rxn27831 | DMKCYT-RXN.c | Cytochromes-B + Red-Demethylmenaquinol-Oxidoreductases <=> Cytochromes-B-Reduced + Ox-Demethylmenaquinone-Oxidoreductases | not balanced as written (CPDFORMERROR)
rxn27837 | DSBD-RXN.p | DSBD-MONOMER + DSBGOXI-MONOMER <=> DSBDOXI-MONOMER + DSBG-MONOMER | not balanced as written (CPDFORMERROR)
rxn27838 | DSBDC-RXN.p | DSBCOX-MONOMER + DSBD-MONOMER <=> DSBC-MONOMER + DSBDOXI-MONOMER | not balanced as written (CPDFORMERROR)
rxn27847 | ENTD-RXN.c | CoA + ENTF-MONOMER <=> Adenosine 3-5-bisphosphate + ENTF-PANT | not balanced as written (CPDFORMERROR)
rxn27848 | ENVZ-RXN.c | ATP + ENVZ-MONOMER <=> ADP + PHOSPHO-ENVZ | not balanced as written (CPDFORMERROR)
rxn27850 | EVGA-RXN.c | EVGA-MONOMER + PHOSPHO-EVGS <=> EVGS-MONOMER + PHOSPHO-EVGA | not balanced as written (CPDFORMERROR)
rxn27854 | FES-OX-RXN.c | FeS-Proteins-Reduced + Ox-Ubiquinone-8-Oxidoreductases <=> FeS-Proteins + Red-Ubiquinol-8-Oxidoreductases | not balanced as written (CPDFORMERROR)
rxn27934 | HYDG-RXN.c | HYDG-MONOMER + PHOSPHO-HYDH <=> HYDH-MONOMER + PHOSPHO-HYDG | not balanced as written (CPDFORMERROR)
rxn27935 | HYDH-RXN.c | ATP + HYDH-MONOMER <=> ADP + PHOSPHO-HYDH | not balanced as written (CPDFORMERROR)
rxn27958 | KDPD-RXN.c | ATP + KDPD-MONOMER <=> ADP + PHOSPHO-KDPD | not balanced as written (CPDFORMERROR)
rxn27992 | MEN-FE-RXN.c | FeS-Proteins-Reduced + Ox-Menaquinone-8-Oxidoreductases <=> FeS-Proteins + Red-Menaquinol-8-Oxidoreductases | not balanced as written (CPDFORMERROR)
rxn28026 | NARLQ-RXN.c | NARL-MONOMER + PHOSPHO-NARQ <=> NARQ-MONOMER + PHOSPHO-NARL | not balanced as written (CPDFORMERROR)
rxn28027 | NARLX-RXN.c | NARL-MONOMER + PHOSPHO-NARX <=> NARX-MONOMER + PHOSPHO-NARL | not balanced as written (CPDFORMERROR)
rxn28028 | NARPQ-RXN.c | NARP-MONOMER + PHOSPHO-NARQ <=> NARQ-MONOMER + PHOSPHO-NARP | not balanced as written (CPDFORMERROR)
rxn28029 | NARPX-RXN.c | NARP-MONOMER + PHOSPHO-NARX <=> NARX-MONOMER + PHOSPHO-NARP | not balanced as written (CPDFORMERROR)
rxn28030 | NARQ-RXN.c | ATP + NARQ-MONOMER <=> ADP + PHOSPHO-NARQ | not balanced as written (CPDFORMERROR)
rxn28031 | NARX-RXN.c | ATP + NARX-MONOMER <=> ADP + PHOSPHO-NARX | not balanced as written (CPDFORMERROR)
rxn28038 | NRIDEPHOS-RXN.c | H2O + PROTEIN-NRIP <=> Phosphate + GLNG-CPLX | not balanced as written (CPDFORMERROR)
rxn28039 | NRIIPHOS-RXN.c | ATP + PROTEIN-NRII <=> ADP + PROTEIN-NRIIP | not balanced as written (CPDFORMERROR)
rxn28040 | NRIPHOS-RXN.c | GLNG-CPLX + PROTEIN-NRIIP <=> PROTEIN-NRII + PROTEIN-NRIP | not balanced as written (CPDFORMERROR)
rxn28058 | PFLDEACTIV-RXN.c | PYRUVFORMLY-CPLX <=> PYRUVFORMLY-INACTIVE-CPLX | not balanced as written (CPDFORMERROR)
rxn28062 | PHOBCREC-RXN.c | PHOB-MONOMER + PHOSPHO-CREC <=> CREC-CPLX + PHOSPHO-PHOB | not balanced as written (CPDFORMERROR)
rxn28063 | PHOBR-RXN.c | PHOB-MONOMER + PHOSPHO-PHOR <=> PHOR-MONOMER + PHOSPHO-PHOB | not balanced as written (CPDFORMERROR)
rxn28064 | PHOP-RXN.c | PHOP-MONOMER + PHOSPHO-PHOQ <=> PHOQ-MONOMER + PHOSPHO-PHOP | not balanced as written (CPDFORMERROR)
rxn28065 | PHOQ-RXN.c | ATP + PHOQ-MONOMER <=> ADP + PHOSPHO-PHOQ | not balanced as written (CPDFORMERROR)
rxn28066 | PHOR-RXN.c | ATP + PHOR-MONOMER <=> ADP + PHOSPHO-PHOR | not balanced as written (CPDFORMERROR)
rxn28123 | R131-RXN.c | bio-5'-AMP + BIOTINLIG-MONOMER <=> MONOMER-48 | not balanced as written (CPDFORMERROR)
rxn28124 | R132-RXN.c | ADP + Phosphate + Glycine + Donor-H2 <=> H2O + ATP + NH3 + Acetate + Acceptor | not balanced as written (CPDFORMERROR)
rxn28125 | R134-RXN.c | ACYL-COA + PD01520 <=> MONOMER-51 | not balanced as written (CPDFORMERROR)
rxn28126 | R136-RXN.c | D-fructose-1-phosphate + PC00061 <=> CPLX-127 | not balanced as written (CPDFORMERROR)
rxn28127 | R137-RXN.c | beta-D-Fructose 1,6-bisphosphate + PC00061 <=> CPLX-128 | not balanced as written (CPDFORMERROR)
rxn28128 | R138-RXN.c | beta D-Galactose + PD03028 <=> MONOMER-52 | not balanced as written (CPDFORMERROR)
rxn28129 | R139-RXN.c | beta D-Galactose + PD00261 <=> MONOMER-53 | not balanced as written (CPDFORMERROR)
rxn28130 | R140-RXN.c | Glycerol-3-phosphate + PD03576 <=> MONOMER-54 | not balanced as written (CPDFORMERROR)
rxn28131 | R143-RXN.c | GLCN + PD03585 <=> MONOMER-55 | not balanced as written (CPDFORMERROR)
rxn28132 | R148-RXN.c | RIBOSE + PD03867 <=> MONOMER-60 | not balanced as written (CPDFORMERROR)
rxn28134 | R166-RXN.c | ATP + Amylotriose + PD00237 <=> MONOMER0-158 | not balanced as written (CPDFORMERROR)
rxn28135 | R167-RXN.c | allolactose + PD00763 <=> MONOMER0-159 | not balanced as written (CPDFORMERROR)
rxn28136 | R185-RXN.c | L-Phenylalanine + PD00413 <=> MONOMER0-163 | not balanced as written (CPDFORMERROR)
rxn28140 | RCSC-RXN.c | ATP + RCSC-MONOMER <=> ADP + PHOSPHO-RCSC | not balanced as written (CPDFORMERROR)
rxn28148 | RSTA-RXN.c | PHOSPHO-RSTB + RSTA-MONOMER <=> PHOSPHO-RSTA + RSTB-MONOMER | not balanced as written (CPDFORMERROR)
rxn28149 | RSTB-RXN.c | ATP + RSTB-MONOMER <=> ADP + PHOSPHO-RSTB | not balanced as written (CPDFORMERROR)
rxn28162 | ubiquitin-ubiquitin ligase activity | ATP + Ubiquitins <=> PPi + AMP | not balanced as written (CPDFORMERROR)
rxn28171 | RXN-11040.c | Selenide => Selenocysteine | not balanced as written (MI:C:3/H:6/N:1/O:2|CI:1)
rxn28172 | RXN-11041.c | Selenide => Selenomethionine | not balanced as written (MI:C:5/H:10/N:1/O:2|CI:1)
rxn28180 | RXN-11280.c | 3 H+ + neryl diphosphate <=> PPi + neryl cation | not balanced as written (CI:-6)
rxn28181 | RXN-11281.c | neryl cation <=> H2 + alpha-terpinyl cation | not balanced as written (CI:1)
rxn28182 | RXN-11285.c | H+ + alpha-Terpinene => alpha-terpinyl cation
rxn28183 | RXN-11287.c | H+ + (-)-beta-Phellandrene => alpha-terpinyl cation
rxn28184 | RXN-11289.c | Isopentenyldiphosphate + DMAPP + H2 <=> PPi + 2 H+ + neryl diphosphate | not balanced as written (CI:5)
rxn28195 | RXN-11473.c | H+ + 3 Malonyl-CoA + 4-hydroxydihydrocinnamoyl-CoA => 4 CoA + 3 CO2 + Naringenin | not balanced as written (CI:2)
rxn28219 | RXN-12827.c | 2 H+ + Nitrite + 2 e- <=> H2O + Nitrate | not balanced as written (MI:H:-1/O:2/R:-2|CI:-3)
rxn28251 | RXN-1407.c | Glycerol-3-phosphate + indol => 2 H+ + Indoleglycerol phosphate | not balanced as written (CI:-2)
rxn28288 | RXN-4343.c | H+ + DMI <=> 7,2'-dihydroxy-4'-methoxy-isoflavanol carbocation intermediate 1 | not balanced as written (CI:-1)
rxn28289 | RXN-4344.c | 2 H+ + 7,2'-dihydroxy-4'-methoxy-isoflavanol carbocation intermediate 1 <=> 7,2'-dihydroxy-4'-methoxy-isoflavanol carbocation intermediate 2 | not balanced as written (CI:-2)
rxn28290 | RXN-4402.c | 7,2'-dihydroxy-4'-methoxy-isoflavanol carbocation intermediate 2 <=> H2O + 3 H+ + (-)-Medicarpin | not balanced as written (CI:3)
rxn28291 | RXN-4422.c | H+ + DMI <=> 7,2'-dihydroxy-4'-methoxy-isoflavanol-quinonemethide-intermediate-1 | not balanced as written (CI:-1)
rxn28292 | RXN-4423.c | 7,2'-dihydroxy-4'-methoxy-isoflavanol-quinonemethide-intermediate-1 <=> 7,2'-dihydroxy-4'-methoxy-isoflavanol-quinonemethide-intermediate-2
rxn28293 | RXN-4424.c | 7,2'-dihydroxy-4'-methoxy-isoflavanol-quinonemethide-intermediate-2 <=> H2O + H+ + (-)-Medicarpin | not balanced as written (CI:1)
rxn28304 | RXN-5077.c | APS + G7071-MONOMER <=> MONOMER-2720 | not balanced as written (CPDFORMERROR)
rxn28306 | RXN-5221.c | 2 NADPH + O2 + Pulegone => 2 H2O + 2 NADP + (+)-Menthofuran | not balanced as written (CI:2)
rxn28312 | RXN-5465.c | GDP-mannose + CPD-5163 <=> GDP + H+ + CPD-5164
rxn28332 | RXN-699.c | CPD1F-92 <=> 2 H+ + Abscisic aldehyde | not balanced as written (CI:2)
rxn28359 | RXN-7712.c | CO2 + 2-Oxoglutarate + NAD(P)H <=> NAD(P) + D-isocitrate | not balanced as written (CPDFORMERROR)
rxn28395 | RXN-8198.c | 8-Hydroxygeraniol <=> UNKNOWN | not balanced as written (CPDFORMERROR)
rxn28396 | RXN-8199.c | UNKNOWN <=> Deoxyloganin | not balanced as written (CPDFORMERROR)
rxn28399 | RXN-8247.c | Nicotine => Niacin + 1-Methylpyrrolinium | not balanced as written (MI:C:-1/H:1/O:-2|CI:1)
rxn28410 | RXN-8980.c | Pyruvate + H2 + 5-aminooctanal => L-Alanine + 2 H+ + 5-ketooctanal | not balanced as written (CI:-2)
rxn28411 | RXN-8984.c | H2O + H+ + gamma-Coniceine <=> H2 + conhydrinone | not balanced as written (CI:-1)
rxn28412 | RXN-8985.c | H2 + conhydrinone <=> Conhydrine | not balanced as written (CI:1)
rxn28416 | RXN-9027.c | D-Erythrose4-phosphate => Phosphoenolpyruvate | dG'0 -10.1 +/- 1.7 kcal/mol (dGPredictor); not balanced as written (MI:C:1/H:5/O:1|CI:1)
rxn28417 | RXN-9029.c | 3-Dehydroshikimate => D-Erythrose4-phosphate | not balanced as written (MI:C:3/O:-2/P:-1|CI:1)
rxn28418 | RXN-9039.c | 3,4,6-trihydroxy-cis-cinnamate => Gallate | not balanced as written (MI:C:-2/H:-2)
rxn28419 | RXN-9040.c | 3-Dehydroshikimate => 2 H+ + Gallate | not balanced as written (CI:2)
rxn28420 | RXN-9043.c | Protocatechuate => 3,4,6-trihydroxy-cis-cinnamate | not balanced as written (MI:C:-2/H:-2/O:-1)
rxn28421 | RXN-9044.c | CAFFEATE => 3,4,6-trihydroxy-cis-cinnamate | not balanced as written (MI:O:1)
rxn28424 | RXN-9091.c | 2 H2 + 2 dimeric urushiol peroxide => 2 Urushiol III | not balanced as written (MI:C:42/H:56/O:6)
rxn28425 | RXN-9107.c | 1,6,7-trihydroxy-2-methylanthraquinone => 1,6,7,8-tetrahydroxy-2-methylanthraquinone | not balanced as written (MI:H:-1/O:1|CI:-1)
rxn28426 | RXN-9108.c | 1,6,7,8-tetrahydroxy-2-methylanthraquinone => 1,6,8-trihydroxy-7-methoxy-2-methylanthraquinone | not balanced as written (MI:C:1/H:3|CI:1)
rxn28427 | RXN-9109.c | 1,6,8-trihydroxy-7-methoxy-2-methylanthraquinone <=> 1,3,8-trihydroxy-2-methoxyanthraquinone | not balanced as written (MI:C:-1/H:-2)
rxn28428 | RXN-9110.c | 1,3,8-trihydroxy-2-methoxyanthraquinone => 1,3,5,8-tetrahydroxy-2-methoxyanthraquinone | not balanced as written (MI:O:1)
rxn28429 | RXN-9111.c | 1,5,7-trihydroxy-6,8-dimethoxyanthraquinone => 1,3,5,8-tetrahydroxy-2-methoxyanthraquinone | not balanced as written (MI:C:1/H:2)
rxn28430 | RXN-9112.c | 1,7-dihydroxy-5,6,8-trimethoxyanthraquinone => 1,5,7-trihydroxy-6,8-dimethoxyanthraquinone | not balanced as written (MI:C:1/H:2)
rxn28431 | RXN-9113.c | 5-hydroxy-1,2,3,4-tetramethoxyanthraquinone => 1,7-dihydroxy-5,6,8-trimethoxyanthraquinone | not balanced as written (MI:C:1/H:2)
rxn28432 | RXN-9114.c | 1,6,7-trihydroxy-2-methylanthraquinone => 1,7-dihydroxy-6-methoxy-2-methylanthraquinone | not balanced as written (MI:C:1/H:2)
rxn28433 | RXN-9115.c | 1,7-dihydroxy-6-methoxy-2-methylanthraquinone => 1,7,8-trihydroxy-6-methoxy-2-methylanthraquinone | not balanced as written (MI:O:1)
rxn28434 | RXN-9116.c | 1,7-dihydroxy-6,8-dimethoxy-2-methylanthraquinone => 1,7,8-trihydroxy-6-methoxy-2-methylanthraquinone | not balanced as written (MI:C:1/H:2)
rxn28435 | RXN-9117.c | 1,7-dihydroxy-6,8-dimethoxy-2-methylanthraquinone => 1,4,7-trihydroxy-6,8-dimethoxy-2methylanthraquinone | not balanced as written (MI:O:1)
rxn28436 | RXN-9118.c | 1,4-dihydroxy-6,7,8-trimethoxy-2-methylanthraquinone => 1,4,7-trihydroxy-6,8-dimethoxy-2methylanthraquinone | not balanced as written (MI:C:1/H:2)
rxn28437 | RXN-9119.c | 1,4-dihydroxy-6,7,8-trimethoxy-2-methylanthraquinone => 1,4,5-trihydroxy-6,7,8-trimethoxy-2-methylanthraquinone | not balanced as written (MI:O:1)
rxn28438 | RXN-9120.c | 1,4,5-trihydroxy-6,7,8-trimethoxy-2-methylanthraquinone => 2 H+ + 1,4-dihydroxy-7,8-dimethoxy-2-methyl-5,6-methylenedioxyanthraquinone | not balanced as written (CI:2)
rxn28439 | RXN-9121.c | 1,7-dihydroxy-6-methoxy-2-methylanthraquinone => 1-hydroxy-6,7-dimethoxy-2-methylanthraquinone | not balanced as written (MI:C:1/H:2/O:1)
rxn28440 | RXN-9122.c | 1,7-dihydroxy-6-methoxy-2-methylanthraquinone => 1,5,7-trihydroxy-6-methoxy-2-methylanthraquinone | not balanced as written (MI:O:1)
rxn28441 | RXN-9123.c | 1,7-dihydroxy-6,8-dimethoxy-2-methylanthraquinone <=> 2,8-dihydroxy-1,3-dimethoxyanthraquinone | not balanced as written (MI:C:-1/H:-2)
rxn28442 | RXN-9124.c | 2,8-dihydroxy-1,3-dimethoxyanthraquinone => 1,5,7-trihydroxy-6,8-dimethoxyanthraquinone | not balanced as written (MI:O:1)
rxn28443 | RXN-9125.c | 2,8-dihydroxy-1,3-dimethoxyanthraquinone => 2,5,8-trihydroxy-1,3-dimethoxyanthraquinone | not balanced as written (MI:O:1)
rxn28444 | RXN-9126.c | 1,4,7-trihydroxy-6,8-dimethoxy-2methylanthraquinone => 2,5,8-trihydroxy-1,3-dimethoxyanthraquinone | not balanced as written (MI:C:-1/H:-2)
rxn28446 | RXN-9221.c | NADPH + 3 H+ + H2 + 4 Cinchonidinone => NADP + Cinchonine + Cinchonidine | not balanced as written (MI:C:-38/H:-40/N:-4/O:-2)
rxn28448 | RXN-9247.c | (E)-gamma-Bisabolene <=> (-)-curcuquinone | not balanced as written (MI:H:-4/O:2)
rxn28449 | RXN-9248.c | 2 H+ + (-)-curcuquinone <=> (-)-curcuhydroquinone | not balanced as written (CI:-2)
rxn28450 | RXN-9249.c | (-)-curcuhydroquinone <=> (+)-heliannuol D | not balanced as written (MI:O:1)
rxn28451 | RXN-9250.c | (-)-curcuhydroquinone <=> (-)-heliannuol A | not balanced as written (MI:O:1)
rxn28452 | RXN-9251.c | (-)-heliannuol A <=> (2S,5R)-2-(2-hydroxypropan-2-yl)-5,9-dimethyl-1-oxaspiro[5.5]undec-8-ene-7,10-dione | not balanced as written (MI:O:1)
rxn28453 | RXN-9252.c | 2 H+ + (2S,5R)-2-(2-hydroxypropan-2-yl)-5,9-dimethyl-1-oxaspiro[5.5]undec-8-ene-7,10-dione <=> (2S,5R,6R,11S)-11-hydroxy-2-(2-hydroxypropan-2-yl)-5,9-dimethyl-1-oxaspiro[5.5]undec-9-en-8-one | not balanced as written (CI:-2)
rxn28454 | RXN-9253.c | (E)-gamma-Bisabolene <=> 2,2,6,9-tetramethyl-3,6-dihydro-2H-1-benzoxocine-3,8-diol | not balanced as written (MI:H:-4/O:3)
rxn28455 | RXN-9254.c | 2,2,6,9-tetramethyl-3,6-dihydro-2H-1-benzoxocine-3,8-diol <=> (3R,5S)-5-ethenyl-2,2,8-trimethyl-2,3,4,5-tetrahydro-1-benzoxepine-3,7-diol
rxn28456 | RXN-9255.c | (3R,5S)-5-ethenyl-2,2,8-trimethyl-2,3,4,5-tetrahydro-1-benzoxepine-3,7-diol <=> (2S,4R,5R)-4-ethenyl-2-(2-hydroxypropan-2-yl)-8-methyl-1-oxaspiro[4.5]dec-7-ene-6,9-dione | not balanced as written (MI:O:1)
rxn28457 | RXN-9256.c | (-)-curcuhydroquinone <=> (+)-heliannuol F | not balanced as written (MI:H:-2/O:2)
rxn28458 | RXN-9257.c | (-)-curcuhydroquinone <=> (-)-heliannuol E | not balanced as written (MI:H:-2/O:1)
rxn28459 | RXN-9258.c | (-)-curcuhydroquinone <=> (+)-heliannuol K | not balanced as written (MI:H:-2/O:1)
rxn28461 | RXN-9260.c | 4-Coumarate <=> 2,4-dihydroxycinnamate | not balanced as written (MI:H:1/O:1|CI:1)
rxn28462 | RXN-9261.c | 2,4-dihydroxycinnamate <=> H2O + Umbelliferone
rxn28464 | RXN-9263.c | Esculetin <=> Scopoletin + Demethylated-methyl-acceptors | not balanced as written (MI:C:1/H:2/R:1)
rxn28465 | RXN-9264.c | Umbelliferone <=> Herniarin + Demethylated-methyl-acceptors | not balanced as written (MI:C:1/H:2/R:1)
rxn28466 | RXN-9265.c | Herniarin => Isoscopoletin | not balanced as written (MI:O:1)
rxn28467 | RXN-9266.c | CAFFEATE => caffeoylshikimate | not balanced as written (MI:C:-7/H:-8/O:-4)
rxn28468 | RXN-9267.c | CAFFEATE <=> 2'-Hydroxy caffeic acid + Demethylated-methyl-acceptors | not balanced as written (MI:C:-1/O:-1/R:2|CI:1)
rxn28469 | RXN-9268.c | 2'-Hydroxy caffeic acid <=> Esculetin | not balanced as written (MI:C:1/H:-1/O:1/R:-1)
rxn28470 | RXN-9269.c | Ferulate <=> 2'-Hydroxyferulic acid | not balanced as written (MI:C:-1/O:-1/R:1|CI:1)
rxn28471 | RXN-9270.c | 2'-Hydroxyferulic acid <=> Scopoletin | not balanced as written (MI:C:1/H:-1/O:1/R:-1)
rxn28472 | RXN-9271.c | Isoscopoletin <=> Scoparone + Demethylated-methyl-acceptors | not balanced as written (MI:C:1/H:2/R:1)
rxn28473 | RXN-9272.c | Scopoletin <=> Scoparone + Demethylated-methyl-acceptors | not balanced as written (MI:C:1/H:2/R:1)
rxn28474 | RXN-9273.c | Scopoletin => 2 H+ + Ayapin | dG'0 -11.3 +/- 0.5 kcal/mol (eQuilibrator); not balanced as written (CI:2)
rxn28475 | RXN-9274.c | Isoscopoletin => 2 H+ + Ayapin | dG'0 -11.3 +/- 0.5 kcal/mol (eQuilibrator); not balanced as written (CI:2)
rxn28476 | RXN-9289.c | Esculetin <=> Isoscopoletin + Demethylated-methyl-acceptors | not balanced as written (MI:C:1/H:2/R:1)
rxn28477 | RXN-9321.c | Ficusin <=> 8-hydroxyfuranocoumarin | not balanced as written (MI:O:1)
rxn28478 | RXN-9323.c | 8-hydroxyfuranocoumarin <=> 5,8-dihydroxypsoralen | not balanced as written (MI:O:1)
rxn28479 | RXN-9324.c | 5,8-dihydroxypsoralen <=> 5-Hydroxyxanthotoxin + Demethylated-methyl-acceptors | not balanced as written (MI:C:1/H:1/R:1|CI:-1)
rxn28480 | RXN-9326.c | 8-methoxyfuranocoumarin <=> 5-Hydroxyxanthotoxin | not balanced as written (MI:H:-1/O:1|CI:-1)
rxn28481 | RXN-9327.c | Bergaptol <=> 5,8-dihydroxypsoralen | not balanced as written (MI:H:1/O:1|CI:1)
rxn28482 | RXN-9328.c | 5,8-dihydroxypsoralen <=> Demethylated-methyl-acceptors + 8-hydroxybergapten | not balanced as written (MI:C:1/H:2/R:1)
rxn28483 | RXN-9329.c | S-Adenosyl-L-methionine + 8-hydroxybergapten <=> S-Adenosyl-homocysteine + H+ + Isopimpinellin
rxn28484 | RXN-9331.c | Bergapten <=> 8-hydroxybergapten | not balanced as written (MI:O:1)
rxn28485 | RXN-9332.c | NADPH + H+ + p-Coumaryl alcohol => H2O + NADP + anol | dG'0 -15.5 +/- 0.3 kcal/mol (eQuilibrator)
rxn28491 | RXN-9687.c | Osthenol => Umbelliferone | not balanced as written (MI:C:5/H:8)
rxn28492 | RXN-9791.c | IdB 1027 <=> Peonidin | not balanced as written (MI:C:1/Cl:1/H:2|CI:-1)
rxn28493 | RXN-9792.c | Peonidin => Peonidin-3-glucoside | not balanced as written (MI:C:6/Cl:-1/H:11/O:5|CI:2)
rxn28494 | RXN-9793.c | Peonidin-3-glucoside <=> peonidin 3,5-diglucoside | not balanced as written (MI:C:6/H:11/O:5)
rxn28495 | RXN-9795.c | peonidin 3,5-diglucoside <=> Peonidin-3-(p-coumaroyl)-rutinoside-5-glucoside | not balanced as written (MI:C:15/H:15/O:6)
rxn28535 | RXN-9928.c | 2 H+ + 2 e- + Quinones <=> Reduced-Quinones | not balanced as written (MI:R:-2|CI:-2)
rxn28545 | RXN0-1130.c | E2P-MONOMER + LIPOYL-ACP <=> ACP + ACEF-LIPOATE | not balanced as written (CPDFORMERROR)
rxn28555 | RXN0-1137.c | E2O-MONOMER + LIPOYL-ACP <=> ACP + SUCB-LIPOATE | not balanced as written (CPDFORMERROR)
rxn28556 | RXN0-1139.c | ATP + (R)-Lipoic acid + E2P-MONOMER <=> PPi + AMP + ACEF-LIPOATE | not balanced as written (CPDFORMERROR)
rxn28557 | RXN0-1140.c | ATP + (R)-Lipoic acid + E2O-MONOMER <=> PPi + AMP + SUCB-LIPOATE | not balanced as written (CPDFORMERROR)
rxn28563 | RXN0-1641.c | Glycine + EG11149-MONOMER <=> MONOMER0-941 | not balanced as written (CPDFORMERROR)
rxn28612 | RXN0-2061.c | H2O + UDP-N-acetylmuramoyl-L-Ala-D-gamma-Glu-6-carboxy-L-Lys-D-Ala <=> L-Alanine + UDP-N-acetylmuramoyl-L-alanyl-D-gamma-glutamyl-meso-2-6-diaminopimelate | dG'0 -2.1 +/- 0.6 kcal/mol (eQuilibrator)
rxn28620 | RXN0-261.c | L-Leucine + PD00353 <=> MONOMER0-155 | not balanced as written (CPDFORMERROR)
rxn28621 | RXN0-266.c | alpha-D-Xylose + EG20253-MONOMER <=> MONOMER0-165 | not balanced as written (CPDFORMERROR)
rxn28622 | RXN0-269.c | cAMP + PC00004 <=> CPLX0-226 | not balanced as written (CPDFORMERROR)
rxn28623 | RXN0-2701.c | 5-Dehydrogluconate + G7891-MONOMER <=> MONOMER0-1301 | not balanced as written (CPDFORMERROR)
rxn28624 | RXN0-272.c | L-Arginine + PC00005 <=> CPLX0-228 | not balanced as written (CPDFORMERROR)
rxn28626 | RXN0-278.c | Sorbitol + PD00283 <=> MONOMER-56 | not balanced as written (CPDFORMERROR)
rxn28627 | RXN0-2787.c | Precursor Z + MONOMER0-4125 <=> Molybdopterin + EG11597-MONOMER | not balanced as written (CPDFORMERROR)
rxn28628 | RXN0-281.c | S-Adenosyl-L-methionine + PD04032 <=> MONOMER0-157 | not balanced as written (CPDFORMERROR)
rxn28629 | RXN0-283.c | Na+ + PD00474 <=> MONOMER0-46 | not balanced as written (CPDFORMERROR)
rxn28630 | RXN0-284.c | HYXN + PC00033 <=> CPLX-123 | not balanced as written (CPDFORMERROR)
rxn28631 | RXN0-2841.c | Dihydro-3-coumaric acid + G6201-MONOMER <=> MONOMER0-1441 | not balanced as written (CPDFORMERROR)
rxn28632 | RXN0-285.c | alpha-L-Rhamnose + PD00222 <=> MONOMER-47 | not balanced as written (CPDFORMERROR)
rxn28633 | RXN0-286.c | alpha-L-Rhamnose + PC00086 <=> CPLX-124 | not balanced as written (CPDFORMERROR)
rxn28634 | RXN0-287.c | L-Tryptophan + PC00007 <=> CPLX-125 | not balanced as written (CPDFORMERROR)
rxn28635 | RXN0-288.c | Choline + PD00251 <=> MONOMER0-49 | not balanced as written (CPDFORMERROR)
rxn28636 | RXN0-289.c | Phosphoenolpyruvate + PD04099 <=> MONOMER-57 | not balanced as written (CPDFORMERROR)
rxn28637 | RXN0-290.c | SALC + PD00364 <=> MONOMER-58 | not balanced as written (CPDFORMERROR)
rxn28638 | RXN0-291.c | Pyruvate + EG11088-MONOMER <=> MONOMER-59 | not balanced as written (CPDFORMERROR)
rxn28639 | RXN0-293.c | ATP + PD03831 <=> MONOMER0-160 | not balanced as written (CPDFORMERROR)
rxn28640 | RXN0-294.c | Melibiose + PD00208 <=> MONOMER0-161 | not balanced as written (CPDFORMERROR)
rxn28641 | RXN0-295.c | PC00003 + alpha-L-arabinopyranose <=> CPLX-172 | not balanced as written (CPDFORMERROR)
rxn28642 | RXN0-296.c | L-Tyrosine + PD00413 <=> MONOMER0-162 | not balanced as written (CPDFORMERROR)
rxn28643 | RXN0-298.c | Cyanate + PD00291 <=> MONOMER0-164 | not balanced as written (CPDFORMERROR)
rxn28644 | RXN0-3001.c | O-Acetyl-L-serine + PC00040 <=> CPLX0-2781 | not balanced as written (CPDFORMERROR)
rxn28645 | RXN0-3002.c | MALK-MONOMER + PD00237 <=> MONOMER0-1761 | not balanced as written (CPDFORMERROR)
rxn28647 | RXN0-3021.c | Ni2+ + EG11519-MONOMER <=> MONOMER0-1781 | not balanced as written (CPDFORMERROR)
rxn28651 | RXN0-3141.c | MONOMER0-1641 + TORR-CPLX <=> CPLX0-2821 | not balanced as written (CPDFORMERROR)
rxn28652 | RXN0-321.c | EG11140-MONOMER + PHOSPHO-BARA-HIS <=> BARA-MONOMER + MONOMER0-1 | not balanced as written (CPDFORMERROR)
rxn28653 | RXN0-3341.c | Phosphate + EG12121-MONOMER <=> RSSB-P | not balanced as written (CPDFORMERROR)
rxn28654 | RXN0-4101.c | Phenylpropanoate + G7331-MONOMER <=> MONOMER0-2081 | not balanced as written (CPDFORMERROR)
rxn28655 | RXN0-4161.c | FRUCTURONATE + EG20249-MONOMER <=> MONOMER0-2101 | not balanced as written (CPDFORMERROR)
rxn28656 | RXN0-4322.c | L-Ascorbate 6-phosphate + G7854-MONOMER <=> MONOMER0-2162 | not balanced as written (CPDFORMERROR)
rxn28657 | RXN0-443.c | Formate + PD02936 <=> MONOMER0-183 | not balanced as written (CPDFORMERROR)
rxn28658 | RXN0-4462.c | Glyoxalate + G6276-MONOMER <=> MONOMER0-2201 | not balanced as written (CPDFORMERROR)
rxn28659 | RXN0-4481.c | (S)(+)-Allantoin + G6274-MONOMER <=> MONOMER0-2221 | not balanced as written (CPDFORMERROR)
rxn28660 | RXN0-4661.c | N-Acetyl-beta-D-glucosamine + PD00266 <=> MONOMER0-2261 | not balanced as written (CPDFORMERROR)
rxn28661 | RXN0-4721.c | Neu5Ac + G7678-MONOMER <=> MONOMER0-2341 | not balanced as written (CPDFORMERROR)
rxn28662 | RXN0-4741.c | (2S,3S)-2-hydroxybutane-1,2,3-tricarboxylate + G6195-MONOMER <=> MONOMER0-2421 | not balanced as written (CPDFORMERROR)
rxn28663 | RXN0-4761.c | D-Mannitol + PD00369 <=> MONOMER0-2461 | not balanced as written (CPDFORMERROR)
rxn28664 | RXN0-4942.c | D-Allose + G7821-MONOMER <=> MONOMER0-2482 | not balanced as written (CPDFORMERROR)
rxn28668 | RXN0-5177.c | G7575-MONOMER + MONOMER0-4171 <=> EG12658-MONOMER + MONOMER0-2741 | not balanced as written (CPDFORMERROR)
rxn28674 | RXN0-5230.c | L-Alanine + ALAS-MONOMER <=> CPLX0-7541 | not balanced as written (CPDFORMERROR)
rxn28679 | RXN0-5238.c | Pyruvate + PD04099 <=> CPLX0-7605 | not balanced as written (CPDFORMERROR)
rxn28680 | RXN0-5239.c | Glyoxalate + CPLX0-7605 <=> CPLX0-7606 | not balanced as written (CPDFORMERROR)